Curated chemical-gene interactions, Comparative Toxicogenomics Database (part 33 of 72)
Organism: Homo sapiens

- [Vehicle Emissions results in increased abundance of the compound] which results in increased expression of LMTK3 mRNA (PMID 36877189)
- [Air Pollutants results in increased abundance of the compound] which results in increased expression of LMX1B mRNA (PMID 37586242)
- [Air Pollutants results in increased abundance of the compound] which results in increased expression of LNCOC1 mRNA (PMID 38156290)
- [Air Pollutants results in increased abundance of the compound] which results in increased expression of LNP1 mRNA (PMID 38156290)
- [Air Pollutants results in increased abundance of the compound] which results in decreased expression of LNPK mRNA (PMID 37586242)
- [Vehicle Emissions results in increased abundance of the compound] which results in increased expression of LNPK mRNA (PMID 36877189)
- [[Gasoline co-treated with 1-Butanol] results in increased abundance of [the compound co-treated with Polycyclic Aromatic Hydrocarbons]] which results in increased expression of LONP1 mRNA (PMID 29432896)
- [[Gasoline co-treated with Ethanol] results in increased abundance of [the compound co-treated with Polycyclic Aromatic Hydrocarbons]] which results in increased expression of LONP1 mRNA (PMID 29432896)
- [Gasoline results in increased abundance of [the compound co-treated with Polycyclic Aromatic Hydrocarbons]] which results in increased expression of LONP1 mRNA (PMID 29432896)
- [Vehicle Emissions results in increased abundance of the compound] which results in increased expression of LONP1 mRNA (PMID 36877189)
- [Air Pollutants results in increased abundance of the compound] which results in increased expression of LONRF1 mRNA (PMID 38156290)
- [Air Pollutants results in increased abundance of the compound] which results in increased expression of LONRF3 mRNA (PMID 37586242)
- [Air Pollutants results in increased abundance of the compound analog] which results in decreased expression of LOX mRNA (PMID 38156290)
- [Air Pollutants results in increased abundance of the compound] which results in decreased expression of LOX mRNA (PMID 37586242, 38156290)
- [Air Pollutants results in increased abundance of the compound] which affects the methylation of LOXHD1 gene (PMID 35835166)
- [Air Pollutants results in increased abundance of the compound analog] which results in decreased expression of LOXL1 mRNA (PMID 38156290)
- [Air Pollutants results in increased abundance of the compound] which results in decreased expression of LOXL1 mRNA (PMID 38156290)
- [Air Pollutants results in increased abundance of the compound] which results in decreased expression of LOXL1-AS1 mRNA (PMID 37586242)
- [Air Pollutants results in increased abundance of the compound] which results in decreased expression of LOXL2 mRNA (PMID 38156290)
- oxidized-L-alpha-1-palmitoyl-2-arachidonoyl-sn-glycero-3-phosphorylcholine promotes the reaction [the compound affects the expression of LOXL2 mRNA] (PMID 17655762)
- the compound promotes the reaction [oxidized-L-alpha-1-palmitoyl-2-arachidonoyl-sn-glycero-3-phosphorylcholine affects the expression of LOXL2 mRNA] (PMID 17655762)
- [Air Pollutants results in increased abundance of the compound analog] which results in decreased expression of LPAR1 mRNA (PMID 38156290)
- [Air Pollutants results in increased abundance of the compound] which results in decreased expression of LPAR1 mRNA (PMID 38156290)
- [[Gasoline co-treated with 1-Butanol] results in increased abundance of [the compound co-treated with Polycyclic Aromatic Hydrocarbons]] which results in decreased expression of LPAR1 mRNA (PMID 29432896)
- [Air Pollutants results in increased abundance of the compound] which results in decreased expression of LPAR6 mRNA (PMID 38156290)
- [Air Pollutants results in increased abundance of the compound] which results in decreased expression of LPCAT1 mRNA (PMID 38156290)
- [Air Pollutants results in increased abundance of the compound] which results in decreased expression of LPCAT3 mRNA (PMID 38156290)
- [Air Pollutants results in increased abundance of the compound analog] which results in decreased expression of LPIN1 mRNA (PMID 38156290)
- [Air Pollutants results in increased abundance of the compound] which results in decreased expression of LPIN1 mRNA (PMID 38156290)
- [[Gasoline co-treated with 1-Butanol] results in increased abundance of [the compound co-treated with Polycyclic Aromatic Hydrocarbons]] which results in decreased expression of LPIN1 mRNA (PMID 29432896)
- [[Gasoline co-treated with Ethanol] results in increased abundance of [the compound co-treated with Polycyclic Aromatic Hydrocarbons]] which results in decreased expression of LPIN1 mRNA (PMID 29432896)
- [[Gasoline co-treated with isobutyl alcohol] results in increased abundance of [the compound co-treated with Polycyclic Aromatic Hydrocarbons]] which results in decreased expression of LPIN1 mRNA (PMID 29432896)
- [Gasoline results in increased abundance of [the compound co-treated with Polycyclic Aromatic Hydrocarbons]] which results in decreased expression of LPIN1 mRNA (PMID 29432896)
- [Air Pollutants results in increased abundance of the compound] which results in increased expression of LPIN3 mRNA (PMID 37586242)
- [Air Pollutants results in increased abundance of the compound] which results in decreased expression of LPL mRNA (PMID 38156290)
- [Air Pollutants results in increased abundance of the compound] which results in decreased expression of LPP-AS2 mRNA (PMID 38156290)
- [[Gasoline co-treated with 1-Butanol] results in increased abundance of [the compound co-treated with Polycyclic Aromatic Hydrocarbons]] which results in increased expression of LRAP mRNA (PMID 29432896)
- [Gasoline results in increased abundance of [the compound co-treated with Polycyclic Aromatic Hydrocarbons]] which results in increased expression of LRAP mRNA (PMID 29432896)
- [Air Pollutants results in increased abundance of the compound analog] which results in decreased expression of LRATD1 mRNA (PMID 38156290)
- [Air Pollutants results in increased abundance of the compound] which results in decreased expression of LRATD1 mRNA (PMID 38156290)
- [Air Pollutants results in increased abundance of the compound analog] which results in increased expression of LRATD2 mRNA (PMID 38156290)
- [Air Pollutants results in increased abundance of the compound] which results in increased expression of LRATD2 mRNA (PMID 38156290)
- [[Gasoline co-treated with 1-Butanol] results in increased abundance of [the compound co-treated with Polycyclic Aromatic Hydrocarbons]] which results in increased expression of LRATD2 mRNA (PMID 29432896)
- [Gasoline results in increased abundance of [the compound co-treated with Polycyclic Aromatic Hydrocarbons]] which results in increased expression of LRATD2 mRNA (PMID 29432896)
- [Air Pollutants results in increased abundance of the compound] which results in decreased expression of LRCH2 mRNA (PMID 37586242)
- [Air Pollutants results in increased abundance of the compound] which results in decreased expression of LRCH4 mRNA (PMID 38156290)
- [Air Pollutants results in increased abundance of the compound] which results in increased expression of LRFN1 mRNA (PMID 37586242)
- [Air Pollutants results in increased abundance of the compound analog] which results in decreased expression of LRFN4 mRNA (PMID 38156290)
- [Air Pollutants results in increased abundance of the compound] which results in decreased expression of LRFN4 mRNA (PMID 38156290)
- [Air Pollutants results in increased abundance of the compound] which results in decreased expression of LRG1 mRNA (PMID 38156290)
- [Air Pollutants results in increased abundance of the compound] which results in decreased expression of LRIF1 mRNA (PMID 37586242)
- [Air Pollutants results in increased abundance of the compound] which results in increased expression of LRIF1 mRNA (PMID 38156290)
- [Air Pollutants results in increased abundance of the compound] which results in decreased expression of LRIG3 mRNA (PMID 37586242)
- [Air Pollutants results in increased abundance of the compound analog] which results in decreased expression of LRP1 mRNA (PMID 38156290)
- [Air Pollutants results in increased abundance of the compound] which results in decreased expression of LRP1 mRNA (PMID 38156290)
- [Air Pollutants results in increased abundance of the compound] which results in increased expression of LRP1 mRNA (PMID 37586242)
- [Air Pollutants results in increased abundance of the compound] which results in decreased expression of LRP11 mRNA (PMID 37586242)
- [Air Pollutants results in increased abundance of the compound] which results in decreased expression of LRP12 mRNA (PMID 37586242)
- [Air Pollutants results in increased abundance of the compound] which results in decreased expression of LRP4-AS1 mRNA (PMID 38156290)
- [Air Pollutants results in increased abundance of the compound] which results in increased expression of LRP5 mRNA (PMID 37586242)
- [Air Pollutants results in increased abundance of the compound analog] which results in increased expression of LRP8 mRNA (PMID 38156290)
- [Air Pollutants results in increased abundance of the compound] which results in decreased expression of LRP8 mRNA (PMID 37586242)
- [Air Pollutants results in increased abundance of the compound] which results in increased expression of LRP8 mRNA (PMID 38156290)
- [[Vehicle Emissions results in increased abundance of the compound] which co-treated with Allergens] results in decreased expression of LRP8 mRNA (PMID 38851342)
- [Air Pollutants results in increased abundance of the compound] which results in decreased expression of LRPAP1 mRNA (PMID 37586242)
- [[Gasoline co-treated with Ethanol] results in increased abundance of [the compound co-treated with Polycyclic Aromatic Hydrocarbons]] which results in increased expression of LRPAP1 mRNA (PMID 29432896)
- [Air Pollutants results in increased abundance of the compound] which results in decreased expression of LRR1 mRNA (PMID 37586242)
- [Air Pollutants results in increased abundance of the compound] which results in decreased expression of LRRC20 mRNA (PMID 38156290)
- [[Gasoline co-treated with 1-Butanol] results in increased abundance of [the compound co-treated with Polycyclic Aromatic Hydrocarbons]] which results in decreased expression of LRRC20 mRNA (PMID 29432896)
- [[Gasoline co-treated with isobutyl alcohol] results in increased abundance of [the compound co-treated with Polycyclic Aromatic Hydrocarbons]] which results in decreased expression of LRRC20 mRNA (PMID 29432896)
- [Air Pollutants results in increased abundance of the compound] which results in decreased expression of LRRC26 mRNA (PMID 38200189)
- [Air Pollutants results in increased abundance of the compound] which results in decreased expression of LRRC34 mRNA (PMID 37586242)
- [Air Pollutants results in increased abundance of the compound] which results in increased expression of LRRC37A3 mRNA (PMID 38156290)
- [Air Pollutants results in increased abundance of the compound] which results in increased expression of LRRC37A4P mRNA (PMID 37586242)
- [Air Pollutants results in increased abundance of the compound] which results in decreased expression of LRRC37A6P mRNA (PMID 38200189)
- [Air Pollutants results in increased abundance of the compound] which results in increased expression of LRRC37B mRNA (PMID 38156290)
- [[Gasoline co-treated with 1-Butanol] results in increased abundance of [the compound co-treated with Polycyclic Aromatic Hydrocarbons]] which results in decreased expression of LRRC37BP1 mRNA (PMID 29432896)
- [Air Pollutants results in increased abundance of the compound] which results in decreased expression of LRRC4 mRNA (PMID 34015297)
- [Air Pollutants results in increased abundance of the compound] which results in decreased expression of LRRC40 mRNA (PMID 37586242)
- [Air Pollutants results in increased abundance of the compound analog] which results in decreased expression of LRRC45 mRNA (PMID 38156290)
- [Air Pollutants results in increased abundance of the compound] which results in decreased expression of LRRC45 mRNA (PMID 38156290)
- [Air Pollutants results in increased abundance of the compound] which results in decreased expression of LRRC47 mRNA (PMID 37586242)
- [Air Pollutants results in increased abundance of the compound] which results in decreased expression of LRRC49 mRNA (PMID 37586242)
- [Air Pollutants results in increased abundance of the compound] which results in decreased expression of LRRC52 mRNA (PMID 37586242)
- [Air Pollutants results in increased abundance of the compound] which results in decreased expression of LRRC57 mRNA (PMID 37586242)
- [Air Pollutants results in increased abundance of the compound analog] which results in increased expression of LRRC61 mRNA (PMID 38156290)
- [Air Pollutants results in increased abundance of the compound] which results in increased expression of LRRC61 mRNA (PMID 38156290)
- [Air Pollutants results in increased abundance of the compound] which results in increased expression of LRRC75B mRNA (PMID 38156290)
- [Vehicle Emissions results in increased abundance of the compound] which results in increased expression of LRRC8E mRNA (PMID 36877189)
- [Gasoline results in increased abundance of [the compound co-treated with Polycyclic Aromatic Hydrocarbons]] which results in increased expression of LRRFIP1 mRNA (PMID 29432896)
- [Air Pollutants results in increased abundance of the compound] which results in decreased expression of LRRN3 mRNA (PMID 37586242)
- [Air Pollutants results in increased abundance of the compound] which results in increased expression of LRRN4 mRNA (PMID 37586242)
- [Air Pollutants results in increased abundance of the compound] which results in increased expression of LRTM2 mRNA (PMID 37586242)
- [Air Pollutants results in increased abundance of the compound] which results in decreased expression of LSM1 mRNA (PMID 37586242)
- [[Gasoline co-treated with 1-Butanol] results in increased abundance of [the compound co-treated with Polycyclic Aromatic Hydrocarbons]] which results in decreased expression of LSM1 mRNA (PMID 29432896)
- [Air Pollutants results in increased abundance of the compound] which results in decreased expression of LSM3 mRNA (PMID 38156290)
- [Air Pollutants results in increased abundance of the compound] which results in decreased expression of LSM5 mRNA (PMID 37586242)
- [Air Pollutants results in increased abundance of the compound analog] which results in decreased expression of LSP1 mRNA (PMID 38156290)
- [Air Pollutants results in increased abundance of the compound] which results in decreased expression of LSP1 mRNA (PMID 38156290)
- [Air Pollutants results in increased abundance of the compound] which results in decreased expression of LSS mRNA (PMID 38156290)
- [[Gasoline co-treated with Ethanol] results in increased abundance of [the compound co-treated with Polycyclic Aromatic Hydrocarbons]] which results in decreased expression of LSS mRNA (PMID 29432896)
- [Gasoline results in increased abundance of [the compound co-treated with Polycyclic Aromatic Hydrocarbons]] which results in decreased expression of LSS mRNA (PMID 29432896)
- oxidized-L-alpha-1-palmitoyl-2-arachidonoyl-sn-glycero-3-phosphorylcholine promotes the reaction [the compound affects the expression of LTA4H mRNA] (PMID 17655762)
- the compound promotes the reaction [oxidized-L-alpha-1-palmitoyl-2-arachidonoyl-sn-glycero-3-phosphorylcholine affects the expression of LTA4H mRNA] (PMID 17655762)
- [Gasoline results in increased abundance of [the compound co-treated with Polycyclic Aromatic Hydrocarbons]] which results in increased expression of LTAP1 mRNA (PMID 29432896)
- [Air Pollutants results in increased abundance of the compound analog] which results in increased expression of LTB mRNA (PMID 38156290)
- [Air Pollutants results in increased abundance of the compound analog] which results in increased expression of LTB4R mRNA (PMID 38156290)
- [Air Pollutants results in increased abundance of the compound] which results in increased expression of LTB4R mRNA (PMID 38156290)
- [Air Pollutants results in increased abundance of the compound] which results in decreased expression of LTBP1 mRNA (PMID 38156290)
- [Vehicle Emissions results in increased abundance of the compound] which results in increased expression of LTBP1 mRNA (PMID 36877189)
- [Air Pollutants results in increased abundance of the compound analog] which results in decreased expression of LTBP2 mRNA (PMID 38156290)
- [Air Pollutants results in increased abundance of the compound] which results in decreased expression of LTBP2 mRNA (PMID 38156290)
- [Air Pollutants results in increased abundance of the compound analog] which results in decreased expression of LTBP3 mRNA (PMID 38156290)
- [Air Pollutants results in increased abundance of the compound] which results in decreased expression of LTBP3 mRNA (PMID 38156290)
- [Air Pollutants results in increased abundance of the compound] which results in increased expression of LTBP4 mRNA (PMID 37586242)
- [[Gasoline co-treated with Ethanol] results in increased abundance of [the compound co-treated with Polycyclic Aromatic Hydrocarbons]] which results in increased expression of LTBP4 mRNA (PMID 29432896)
- [[Gasoline co-treated with 1-Butanol] results in increased abundance of [the compound co-treated with Polycyclic Aromatic Hydrocarbons]] which results in increased expression of LTBR mRNA (PMID 29432896)
- [Gasoline results in increased abundance of [the compound co-treated with Polycyclic Aromatic Hydrocarbons]] which results in increased expression of LTBR mRNA (PMID 29432896)
- [Vehicle Emissions results in increased abundance of the compound] which results in increased expression of LTBR mRNA (PMID 36877189)
- [Air Pollutants results in increased abundance of the compound] which results in increased expression of LTF mRNA (PMID 37586242)
- [Air Pollutants results in increased abundance of the compound analog] which results in increased expression of LUCAT1 mRNA (PMID 38156290)
- [Air Pollutants results in increased abundance of the compound] which results in increased expression of LUCAT1 mRNA (PMID 38156290)
- [Air Pollutants results in increased abundance of the compound] which results in decreased expression of LUM mRNA (PMID 37586242)
- [Air Pollutants results in increased abundance of the compound analog] which results in increased expression of LURAP1L mRNA (PMID 38156290)
- [Air Pollutants results in increased abundance of the compound] which results in increased expression of LURAP1L mRNA (PMID 38156290)
- [Air Pollutants results in increased abundance of the compound analog] which results in increased expression of LURAP1L-AS1 mRNA (PMID 38156290)
- [Air Pollutants results in increased abundance of the compound] which results in increased expression of LURAP1L-AS1 mRNA (PMID 38156290)
- [[Gasoline co-treated with isobutyl alcohol] results in increased abundance of [the compound co-treated with Polycyclic Aromatic Hydrocarbons]] which results in decreased expression of LUZP1 mRNA (PMID 29432896)
- [Air Pollutants results in increased abundance of the compound analog] which results in decreased expression of LY6E mRNA (PMID 38156290)
- [Air Pollutants results in increased abundance of the compound] which results in decreased expression of LY6E mRNA (PMID 38156290)
- [Air Pollutants results in increased abundance of the compound] which affects the methylation of LY6G5C gene (PMID 35835166)
- [Air Pollutants results in increased abundance of the compound] which affects the methylation of LY6G6F gene (PMID 38723642)
- 2-methyl-2H-pyrazole-3-carboxylic acid (2-methyl-4-o-tolylazophenyl)amide inhibits the reaction [the compound results in increased expression of LY6K mRNA] (PMID 28655636)
- [Air Pollutants results in increased abundance of the compound] which results in increased expression of LY6K mRNA (PMID 38156290)
- [Air Pollutants results in increased abundance of the compound] which results in decreased expression of LY96 mRNA (PMID 37586242)
- oxidized-L-alpha-1-palmitoyl-2-arachidonoyl-sn-glycero-3-phosphorylcholine promotes the reaction [the compound affects the expression of LY96 mRNA] (PMID 17655762)
- the compound promotes the reaction [oxidized-L-alpha-1-palmitoyl-2-arachidonoyl-sn-glycero-3-phosphorylcholine affects the expression of LY96 mRNA] (PMID 17655762)
- [Air Pollutants results in increased abundance of the compound analog] which results in increased expression of LYAR mRNA (PMID 38156290)
- [Air Pollutants results in increased abundance of the compound] which results in increased expression of LYAR mRNA (PMID 38156290)
- [[Gasoline co-treated with 1-Butanol] results in increased abundance of [the compound co-treated with Polycyclic Aromatic Hydrocarbons]] which results in increased expression of LYN mRNA (PMID 29432896)
- [Vehicle Emissions results in increased abundance of the compound] which results in decreased expression of LYNX1 mRNA (PMID 36877189)
- [Air Pollutants results in increased abundance of the compound analog] which results in decreased expression of LYPD3 mRNA (PMID 38156290)
- [Air Pollutants results in increased abundance of the compound] which results in decreased expression of LYPD3 mRNA (PMID 38156290)
- [Air Pollutants results in increased abundance of the compound] which results in decreased expression of LYPLA1 mRNA (PMID 37586242)
- [Vehicle Emissions results in increased abundance of the compound] which results in decreased expression of LYPLA1 mRNA (PMID 36877189)
- 2-methyl-2H-pyrazole-3-carboxylic acid (2-methyl-4-o-tolylazophenyl)amide inhibits the reaction [the compound results in increased expression of LYPLAL1 mRNA] (PMID 28655636)
- [Air Pollutants results in increased abundance of the compound] which results in decreased expression of LYPLAL1 mRNA (PMID 37586242)
- [Air Pollutants results in increased abundance of the compound] which results in decreased expression of LYRM1 mRNA (PMID 37586242)
- [[Gasoline co-treated with isobutyl alcohol] results in increased abundance of [the compound co-treated with Polycyclic Aromatic Hydrocarbons]] which results in decreased expression of LYRM2 mRNA (PMID 29432896)
- [Air Pollutants results in increased abundance of the compound] which results in decreased expression of LYRM7 mRNA (PMID 37586242)
- [Air Pollutants results in increased abundance of the compound analog] which results in increased expression of LYRM9 mRNA (PMID 38156290)
- 2-methyl-2H-pyrazole-3-carboxylic acid (2-methyl-4-o-tolylazophenyl)amide inhibits the reaction [the compound results in increased expression of LYSMD2 mRNA] (PMID 28655636)
- [Air Pollutants results in increased abundance of the compound] which results in decreased expression of LYSMD2 mRNA (PMID 37586242)
- [Air Pollutants results in increased abundance of the compound] which results in decreased expression of LYSMD3 mRNA (PMID 37586242)
- [Air Pollutants results in increased abundance of the compound] which results in decreased expression of LYSMD4 mRNA (PMID 37586242)
- [Air Pollutants results in increased abundance of the compound] which results in increased expression of LYST mRNA (PMID 38156290)
- [Air Pollutants results in increased abundance of the compound] which results in increased expression of LYVE1 mRNA (PMID 37586242)
- [Vehicle Emissions results in increased abundance of the compound] which results in increased secretion of LYZ protein (PMID 31301536)
- [Air Pollutants results in increased abundance of the compound] which results in decreased expression of LZIC mRNA (PMID 37586242)
- [Air Pollutants results in increased abundance of the compound] which results in decreased expression of MAB21L4 mRNA (PMID 38156290)
- [Air Pollutants results in increased abundance of the compound] which results in increased expression of MAB21L4 mRNA (PMID 37586242)
- [Air Pollutants results in increased abundance of the compound] which results in decreased expression of MACC1 mRNA (PMID 38156290)
- [Air Pollutants results in increased abundance of the compound] which results in decreased expression of MACIR mRNA (PMID 37586242)
- [Vehicle Emissions results in increased abundance of the compound] which results in increased expression of MACO1 mRNA (PMID 36877189)
- [Air Pollutants results in increased abundance of the compound] which results in decreased expression of MAD2L1 mRNA (PMID 37586242)
- [Vehicle Emissions results in increased abundance of the compound] which results in increased expression of MADD mRNA (PMID 36877189)
- [Air Pollutants results in increased abundance of the compound] which results in decreased expression of MAEA mRNA (PMID 37586242)
- [Air Pollutants results in increased abundance of the compound] which results in decreased expression of MAF mRNA (PMID 26382838, 38156290)
- [Air Pollutants results in increased abundance of the compound analog] which results in increased expression of MAFF mRNA (PMID 38156290)
- [Air Pollutants results in increased abundance of the compound] which results in decreased expression of MAFF mRNA (PMID 37586242)
- [Air Pollutants results in increased abundance of the compound] which results in increased expression of MAFF mRNA (PMID 38156290)
- [Gasoline results in increased abundance of [the compound co-treated with Polycyclic Aromatic Hydrocarbons]] which results in increased expression of MAFF mRNA (PMID 29432896)
- [Air Pollutants results in increased abundance of the compound analog] which results in increased expression of MAFG mRNA (PMID 38156290)
- [Air Pollutants results in increased abundance of the compound] which results in increased expression of MAFG mRNA (PMID 38156290)
- [[Gasoline co-treated with 1-Butanol] results in increased abundance of [the compound co-treated with Polycyclic Aromatic Hydrocarbons]] which results in increased expression of MAFG mRNA (PMID 29432896)
- [Gasoline results in increased abundance of [the compound co-treated with Polycyclic Aromatic Hydrocarbons]] which results in increased expression of MAFG mRNA (PMID 29432896)
- [Air Pollutants results in increased abundance of the compound] which results in increased expression of MAFK mRNA (PMID 37586242)
- [Air Pollutants results in increased abundance of the compound] which results in decreased expression of MAGED1 mRNA (PMID 37586242, 38156290)
- [Vehicle Emissions results in increased abundance of the compound] which affects the expression of MAGED2 mRNA (PMID 36877189)
- [Air Pollutants results in increased abundance of the compound] which results in decreased expression of MAGEH1 mRNA (PMID 37586242)
- [Air Pollutants results in increased abundance of the compound] which results in decreased expression of MAGI1 mRNA (PMID 38156290)
- [Air Pollutants results in increased abundance of the compound] which results in increased expression of MAGI3 mRNA (PMID 37586242)
- [Air Pollutants results in increased abundance of the compound] which results in decreased expression of MAGT1 mRNA (PMID 37586242)
- [Air Pollutants results in increased abundance of the compound] which results in decreased expression of MAIP1 mRNA (PMID 37586242)
- [Air Pollutants results in increased abundance of the compound] which results in decreased expression of MAK16 mRNA (PMID 37586242)
- [Air Pollutants results in increased abundance of the compound] which results in increased expression of MALAT1 mRNA (PMID 37586242)
- [Air Pollutants results in increased abundance of the compound] which results in decreased expression of MALSU1 mRNA (PMID 37586242)
- [Air Pollutants results in increased abundance of the compound] which results in decreased expression of MAMDC2 mRNA (PMID 32487172, 37586242, 38156290)
- [Air Pollutants results in increased abundance of the compound] which results in decreased expression of MAML1 mRNA (PMID 37586242)
- [Air Pollutants results in increased abundance of the compound analog] which results in decreased expression of MAMLD1 mRNA (PMID 38156290)
- [Air Pollutants results in increased abundance of the compound] which results in decreased expression of MAMLD1 mRNA (PMID 37586242, 38156290)
- [Gasoline results in increased abundance of [the compound co-treated with Polycyclic Aromatic Hydrocarbons]] which results in decreased expression of MAMLD1 mRNA (PMID 29432896)
- [Air Pollutants results in increased abundance of the compound] which results in decreased expression of MAN1A1 mRNA (PMID 37586242)
- [Air Pollutants results in increased abundance of the compound] which results in decreased expression of MAN2A1 mRNA (PMID 37586242)
- [Air Pollutants results in increased abundance of the compound] which results in increased expression of MAN2A2 mRNA (PMID 38156290)
- [Air Pollutants results in increased abundance of the compound] which results in increased expression of MAN2B2 mRNA (PMID 37586242)
- 2-methyl-2H-pyrazole-3-carboxylic acid (2-methyl-4-o-tolylazophenyl)amide inhibits the reaction [the compound results in increased expression of MAN2C1 mRNA] (PMID 28655636)
- [[Vehicle Emissions results in increased abundance of Air Pollutants] which results in increased abundance of the compound] which results in increased expression of MANEAL mRNA (PMID 29980036)
- [Vehicle Emissions results in increased abundance of the compound] which results in increased expression of MANEAL mRNA (PMID 36877189)
- [[Gasoline co-treated with isobutyl alcohol] results in increased abundance of [the compound co-treated with Polycyclic Aromatic Hydrocarbons]] which results in decreased expression of MANF mRNA (PMID 29432896)
- [Air Pollutants results in increased abundance of the compound] which results in decreased expression of MANSC1 mRNA (PMID 37586242)
- [Air Pollutants results in increased abundance of the compound analog] which results in decreased expression of MAOA mRNA (PMID 38156290)

Compound: Particulate Matter (MeSH D052638)
